Pathway: osmoregulated periplasmic glucan (OPG) biosynthesis
Organism: Pseudomonas savastanoi pv. phaseolicola (strain 1448A / Race 6) (Pseudomonas syringae pv. phaseolicola (strain 1448A / Race 6))

Class: Glycan metabolism

Member: Glucans biosynthesis protein D, gene opgD (PSPPH_5168), UniProt Q48BK0
  Location: Periplasm
  Function: Probably involved in the control of the structural glucose backbone of osmoregulated periplasmic glucans (OPGs).
  Evidence for the pathway: by sequence model
Member: Glucans biosynthesis glucosyltransferase H, gene opgH (PSPPH_0360), UniProt Q48PK6, EC 2.4.1.-
  Location: Cell inner membrane; Multi-pass membrane protein
  Function: Involved in the biosynthesis of osmoregulated periplasmic glucans (OPGs).
  Evidence for the pathway: by sequence model
